Kinetic measurements of one enzymatic reaction
Hepatitis E virus: Acting on acid anhydrides; involved in cellular and subcellular movement (EC 3.6.4), ORF1 (Q81862), ORF3 (Q81870). Source: The Hepatitis E virus intraviral interactome (PMID 26463011).
  - forward direction

Reaction: ORF3 protein + Helicase <-> ORF3 protein-Helicase complex (SABIO-RK)